MNXR131763: exo-alpha-sialidase

Reaction: N-acetylneuraminate + 3-nitrophenol = 3-Nitrophenyl-alpha-D-N-acetylneuraminic acid + H2O
Not balanced or not checked.
EC numbers: 3.2.1.18 (exo-alpha-sialidase)

The same reaction in each source database:
- SABIO-RK 13116: H2O + 3-Nitrophenyl-alpha-D-N-acetylneuraminic acid = N-Acetylneuraminate + 3-Nitrophenol
